Olfr781 (MGI:MGI:3030615)
Organism: Mus musculus
Type: Gene Ontology causal activity model

Annotated activities:
- Or6c35 acts causally upstream of or within sensory perception of smell [PMID 14611657]
- Or6c35 acts causally upstream of or within G protein-coupled receptor signaling pathway [PMID 14611657]
- Or6c35 has olfactory receptor activity [PMID 14611657]
Other statements:
- Or6c35 (located in membrane) [PMID 14611657]